Candidate Homo sapiens genes, from OCR of the figure and alias matching: AKT1, AKT2, ELF4, MTOR, PSD4, AKT3

Caption: Activation of the PI3-kinase/AKT/mTOR signaling pathway is known to converge on ribosomal biogenesis and protein synthesis. Thus, the therapeutic effects of PI3-kinase inhibitors and AKT inhibitors, may be explained by their ability to inhibit mTOR signaling and block protein synthesis in TICs. Similarly, direct pharmacological inhibition of protein synthesis and/or caloric restriction or protein restriction may have similar beneficial therapeutic effects. Thus, our current data provide a novel convergent mechanism by which inhibitors of PI3-kinase, AKT, mTOR, as well as caloric restriction, may all directly target tumor-initiating cells, by inhibiting protein synthesis.
Paper: Targeting tumor-initiating cells: Eliminating anabolic cancer stem cells with inhibitors of protein synthesis or by mimicking caloric restriction. Rebecca Lamb, et al. Oncotarget. 2015 Mar 10;6(7):4585-4601. PMC4467101, F9
Pathway figure: Targeting tumor-initiating cells: Eliminating anabolic cancer stem cells with inhibitors of protein synthesis or by mimicking caloric restriction
